# TPP regulon

Organism: Bacteroides eggerthii DSM 20697
Source: RegPrecise 3
Regulator type: RNA regulatory element
Size: 11 genes in 2 operons
Method: comparative genomics reconstruction; positions are relative to the first gene's start codon

Regulated operons:
Operon omp_thi-pnuT-tnr3
  Element: GATTTCAACTAAGGG... at -133 (score 51.2)
  omp_thi (BACEGG_00708): Predicted thiamin-specific outer membrane transporter, TonB-dependent
  pnuT (BACEGG_00707): Predicted thiamin transporter PnuT
  tnr3 (BACEGG_00706): Thiamin pyrophosphokinase (EC 2.7.6.2)
Operon thiS-thiE-thiG-thiC-thiH-thiF-thiE1-thiD
  Element: CGTAAAGACAAAGGG... at -160 (score 60.4)
  thiS (BACEGG_02630): Sulfur carrier protein ThiS
  thiE (BACEGG_02629): Thiamin-phosphate pyrophosphorylase (EC 2.5.1.3)
  thiG (BACEGG_02628): Thiazole synthase
  thiC (BACEGG_02627): Phosphomethylpyrimidine synthase
  thiH (BACEGG_02626): 2-iminoacetate synthase (EC 1.3.99.n2)
  thiF (BACEGG_02625): Sulfur carrier protein adenylyltransferase ThiF
  thiE1 (BACEGG_02624): Thiamin-phosphate pyrophosphorylase (EC 2.5.1.3)
  thiD (BACEGG_02623): Phosphomethylpyrimidine kinase (EC 2.7.4.7)

Biological process: Thiamine biosynthesis
Effector: Thiamine pyrophosphate
Regulator family: RF00059
Regulog: TPP - Bacteroidaceae
